TMEM11 (transmembrane protein 11)
Signalling relations curated in SPIKE. Organism: Homo sapiens.

- Interacts with: BNIP3 (IP) [PMID 16189514]; SCMH1 (Y2H) [PMID 17145710]; BNIP3L (IP) [PMID 16189514]; PHLDA3 (Y2H) [PMID 17145710, 17353931]